dTDP-N-acetylthomosamine biosynthesis (MetaCyc pathway; reactions matched in BKMS-react)

- dTDP-4-amino-4,6-dideoxy-D-glucose transaminase (EC 2.6.1.33); dTDP-4-amino-4,6-dideoxygalactose transaminase (EC 2.6.1.59) [Escherichia coli K-12 wecE]: dTDP-4-amino-4,6-dideoxy-alpha-D-galactose + 2-oxoglutarate = dTDP-4-dehydro-6-deoxy-alpha-D-galactose + L-glutamate
   note: natural substrates
   ids: KEGG R04438; MetaCyc RFFTRANS-RXN; BRENDA BR47421
- dTDP-4-amino-4,6-dideoxy-D-galactose acyltransferase (EC 2.3.1.210) [Escherichia coli K-12 wecD]: acetyl-CoA + dTDP-4-amino-4,6-dideoxy-alpha-D-galactose = CoA + dTDP-4-acetamido-4,6-dideoxy-alpha-D-galactose
   note: The product, TDP-4-acetamido-4,6-dideoxy-D-galactose, is utilized in the biosynthesis of Enterobacterial Common Antigen (ECA).; natural substrates
   ids: MetaCyc TDPFUCACTRANS-RXN; BRENDA BR50288
- glucose-1-phosphate thymidylyltransferase (EC 2.7.7.24) [Escherichia coli K-12 rfbA, rffH; Bacillus subtilis subsp. subtilis str. 168 rmlA]; UTP-monosaccharide-1-phosphate uridylyltransferase (EC 2.7.7.64) [Arabidopsis thaliana USP]; UTP-glucose-1-phosphate uridylyltransferase (EC 2.7.7.9) [Homo sapiens UGP2; Mus musculus Ugp2; Saccharomyces cerevisiae S288C UGP1, YHL012W; Escherichia coli K-12 galF, galU; Arabidopsis thaliana GLCNAC1PUT2, UGP1, UGP2, UGP3; Bacillus subtilis subsp. subtilis str. 168 gtaB, yngB, ytdA]: dTTP + alpha-D-glucose 1-phosphate = diphosphate + dTDP-alpha-D-glucose
   note: natural substrates
   ids: KEGG R02328; MetaCyc DTDPGLUCOSEPP-RXN; SABIO-RK 2281,8935; BRENDA BR47871,BS426212
- dTDP-glucose 4,6-dehydratase (EC 4.2.1.46) [Escherichia coli K-12 rfbB, rffG; Bacillus subtilis subsp. subtilis str. 168 rfbB]; UDP-glucose 4,6-dehydratase (EC 4.2.1.76) [Homo sapiens TGDS; Mus musculus Tgds; Arabidopsis thaliana RHM1, RHM2, RHM3]: dTDP-alpha-D-glucose = dTDP-4-dehydro-6-deoxy-alpha-D-glucose + H2O
   note: natural substrates
   ids: KEGG R06513; MetaCyc DTDPGLUCDEHYDRAT-RXN; SABIO-RK 2648,8948; BRENDA BR425
Gene names in square brackets are Swiss-Prot proteins with that EC number.